Organism: Photorhabdus luminescens subsp. laumondii TTO1
Source: RegPrecise 3
Regulator type: Transcription factor
Regulation mode: repressor
Size: 2 genes in 1 operons
Method: comparative genomics reconstruction; positions are relative to the first gene's start codon

Regulated operons:
Operon nadA-pnuC
  Site: TGTTTAGTATATTAAACA at -94 (score 6.6)
  nadA (plu1468): Quinolinate synthetase (EC 4.1.99.-)
  pnuC (plu1469): Ribosyl nicotinamide transporter, PnuC-like

Regulon: NadR regulon
Biological process: NAD biosynthesis
Effector: NAD
Regulator family: NadR
Regulator locus tag: plu0553
Regulog: NadR - Enterobacteriales
